Frrs1l (MGI:MGI:2442704)
GO-CAM causal activity model. Organism: Mus musculus.

Annotated activities:
- Frrs1l has dynein intermediate chain binding; input Dync1i1 [PMID 29276473]
- Frrs1l acts causally upstream of or within regulation of synaptic transmission, glutamatergic [PMID 29276473]
- Frrs1l acts causally upstream of or within regulation of AMPA glutamate receptor clustering (input Gria1) [PMID 29276473]
- Frrs1l has protein-containing complex binding; input AMPA glutamate receptor complex [PMID 29276473]
Other statements:
- Frrs1l (located in plasma membrane) [PMID 29276473]